Schematic depiction of aspects of adult olfactory GBC regulation
Contribution of Polycomb group proteins to olfactory basal stem cell self-renewal in a novel c-KIT+ culture model and in vivo. Bradley J. Goldstein, et al. Development. 2016 Dec 1;143(23):4394-4404. PMC5201051, F7

Schematic depiction of aspects of adult olfactory GBC regulation. Expansion-competent stem cells (SC) are defined by expression of SOX2, HES1, Id genes and BMI1/PRC proteins. c-KIT signaling promotes self-renewal rather than progression to progenitor cells that will commit to differentiation. PRC proteins regulate proliferation. Neural progenitor cell GBCs (NPC) express the bHLH factors ASCL1 (early) or NEUROG1 (late), while immature olfactory neurons (ONi) express neurotubulin (Tubb3) and mature neurons (ONm) express OMP. TGFβ ligands signal via Alk5 receptor-mediated Smad2/3 phosphorylation to inhibit GBC activity, and blockage of this pathway using SB431542 facilitates GBC culture expansion.

Possible Homo sapiens genes, matched automatically to the figure's text: SMAD2, SOX2, HES1, ASCL1, NEUROG1, TUBB3, BMI1, OMP
